MNXR137230: Very long-chain fatty acyl-CoA synthetase

Reaction: C24-acid + ATP + CoA = diphosphate + C24-CoA + AMP
Not balanced or not checked.

The same reaction in each source database:
- ModelSEED rxn12945 (Very long-chain fatty acyl-CoA synthetase; FAT1_6): ATP + CoA + H+ + C24-acid = PPi + AMP + C24-CoA
